Reaction: 18(R)-hydroxy-20-oxo-20-CoA-LTE4 (MNXM734408) = 18E-20-oxo-20-CoA-LTE4 (MNXM734422) + H2O (WATER)
Mass and charge balanced.

The same reaction in each source database:
- BiGG: 18(R)-hydroxy-20-oxo-20-CoA-LTE4 = H2O H2O + 18E-20-oxo-20-CoA-LTE4

Names: RE3578

Source identifiers: BiGG RE3578X
MetaNetX MNXR103980
